NR3C1 (nuclear receptor subfamily 3, group C, member 1 (glucocorticoid receptor))
Signalling relations curated in SPIKE. Organism: Homo sapiens.

- Upstream: MYC inhibits (-) NR3C1 by transcription regulation. MYC putative target genes [Zeller 2006, PMID 17093053]
- Upstream: mir-124a inhibits (-) NR3C1 [Vreugdenhil 2009, PMID 19131573]
- Upstream: DAPK3 activates (+) NR3C1 by dephosphorylation [Leister 2008, PMID 18084323]
- Upstream: TDG activates (+) NR3C1 by physical interaction [Kovtun 2007, PMID 17129768]
- Upstream: TXN activates (+) NR3C1 [Lukosz 2009, PMID 19737086]
- Upstream: SPI1 regulates (effect not stated) NR3C1 by transcription regulation [Geng 2005, PMID 16263717]
- Interacts with: CD4 (IP) [PMID 16888650]; CALR (IP) [PMID 16189514]; NUCLEOLIN (IP) [PMID 16189514]; GRIP1 [PMID 16362036]; MED25 (Y2H) [PMID 17641689]; CREBBP (IP) [PMID 16713569]; ETS1 (IP) [PMID 16189514]; NFKB1 (IP) [PMID 16713569]; FKBP4 (IP) [PMID 16189514]; ZBTB16 (IP) [PMID 14521715, 16189514]; CREB1 (IP) [PMID 16713569]; NRIP1 (IP) [PMID 16189514]; BAG1 (IP) [PMID 16189514]; UBE2I (IP) [PMID 16713569]; SUMO1 (IP) [PMID 16189514]; JUN (IP) [PMID 16713569]; SFN (IP) [PMID 12730237, 16189514]; PBX1 [PMID 12487626]; FYN [PMID 16888650]; CD3D (IP) [PMID 16888650]; ETS2 (IP) [PMID 16189514]; TSG101 (IP) [PMID 16189514]; TP53 (IP) [PMID 16713569]; TGFB1I1 (IP) [PMID 16713569]; TBP (IP) [PMID 16713569]
- Interacts with: SLC25A4 (IP) [PMID 16189514]; STAT3 (IP) [PMID 16713569]; STAT5A (IP) [PMID 16189514]; RPS6KA5 (IP) [PMID 18511904]; LCK [PMID 16888650]; AR (IP) [PMID 9162033, 16713569]; SMARCC1 (Y2H) [PMID 17145710]; SMARCA4 (Y2H) [PMID 17145710]; SMARCD1 (IP) [PMID 16189514]; SELENBP1 (IP) [PMID 16189514]; PTMS (IP) [PMID 16189514]; RELA (IP) [PMID 16713569]; RAF1 (IP) [PMID 16189514]; IL1RN (IP) [PMID 16189514]; NCOA1 (IP) [PMID 16713569]; TRIM28 [PMID 9742105]; MDM2 (IP) [PMID 16713569]; ADA (IP) [PMID 16189514]; POU2F2 (IP) [PMID 16189514]; NCOR1 (IP) [PMID 16713569]; HSP90AA1 (IP) [PMID 16189514]; SMAD3 (IP) [PMID 16189514]